3,4-Dehydrorhodopin (cpd14605) in ModelSEED biochemistry

formula C40H56O, charge 0, mass 552.0; SMILES CC(C)=CCC/C(C)=C/C=C/C(C)=C/C=C/C(C)=C/C=C/C=C(C)/C=C/C=C(C)/C=C/C=C(C)/C=C/CC(C)(C)O; InChIKey YNXUITAACINYQG-VWQKURAKSA-N

Synonyms: (3E)-3,4-dehydrorhodopin; (3E)-3,4-didehydro-1,2-dihydro-1-hydroxy-psi,psi-carotene; (3E)-3,4-didehydro-1,2-dihydro-psi,psi-caroten-1-ol; (3E)-3,4-didehydrorhodopin; (4E,6E,8S,10E,12E,14E,16E,18E,20Z,22Z,24Z,26Z)-2,6,10,14,19,23,27,31-octamethyldotriaconta-4,6,8,10,12,14,16,18,20,22,24,26,30-tridecaen-2-ol; 1-Hydroxy-3,4-didehydro-1,2-dihydrolycopene; 1-hydroxy-3,4-didehydro-1,2-dihydrolycopene; 1-hydroxy-3,4-didehydrolycopene

KEGG C15874; MetaCyc CPD-12611; ChEBI 62481

Formed in:
- A + Rhodopin <=> AH2 + 3,4-Dehydrorhodopin (rxn15684, EC 1.3.99.27)
- Rhodopin + Acceptor <=> 3,4-Dehydrorhodopin + Donor-H2 (rxn22018, EC 1.3.99.27)
- Rhodopin + Sulfur-Acceptors <=> 2 H+ + 3,4-Dehydrorhodopin + Donor-H2 (rxn49978)
Consumed in:
- 2 H2 + 3,4-Dehydrorhodopin => 2 H+ + Rhodopin (rxn07351, EC 1.14.99.-)
- S-Adenosyl-L-methionine + 3,4-Dehydrorhodopin <=> S-Adenosyl-homocysteine + H+ + Anhydrorhodovibrin (rxn07352, EC 2.1.1.-, 2.1.1.210)
- 3,4-Dehydrorhodopin => Myxocoxanthin (rxn43122)